ZNF106 (zinc finger protein 106 homolog (mouse))
Signalling relations curated in SPIKE. Organism: Homo sapiens.

- Upstream: ATM regulates (effect not stated) ZNF106 by phosphorylation [Matsuoka 2007, PMID 17525332]
- Interacts with: APC (Y2H) [PMID 20936779]; SKIL (Y2H) [PMID 15231748]; FYN (IP) [PMID 16713569]; WNK1 (Y2H) [PMID 20936779]; UBE2I (Y2H) [PMID 20936779]